Protein: CDK9 (cyclin dependent kinase 9)
Organism: Homo sapiens
Source: PhosphoSitePlus regulatory sites
Protein type: Cell cycle regulation; EC 2.7.11.22; EC 2.7.11.23; KINASE; Kinase, protein; Nuclear receptor co-regulator; Protein kinase, CMGC; Protein kinase, Ser/Thr (non-receptor)
UniProt: P50750

Modified sites with a known effect (8):
- Y19 phosphorylation: FCDEVSKyEKLAKIG | function: protein stabilization; molecular association, regulation; intracellular localization; phosphorylation; enzymatic activity, induced | process: carcinogenesis, induced; DNA repair, induced; cell growth, induced; transcription, induced | protein binding: SKP2 (disrupted) | PMID 36253486
- K44 acetylation: RHRKTGQkVALKKVL | domain Pkinase | function: molecular association, regulation; intracellular localization; enzymatic activity, inhibited; phosphorylation | process: transcription, induced; transcription, inhibited | other binding: Other (induced) | note: induces ATP binding, inhibits phosphorylation of RNA POL II; induces phosphorylation of POLII | PMID 17452463; 18250157
- K48 acetylation: TGQKVALkKVLMENE | domain Pkinase | function: enzymatic activity, inhibited | process: cell cycle regulation; DNA repair, inhibited | PMID 23898190
- K49 acetylation: GQKVALKkVLMENEK | domain Pkinase | function: molecular association, regulation; intracellular localization; enzymatic activity, inhibited; phosphorylation | process: transcription, inhibited | other binding: Other (induced) | note: induces ATP binding, inhibits phosphorylation of RNA POL II | PMID 18250157
- S90 phosphorylation: EICRTKAsPYNRCKG | domain Pkinase | process: transcription, induced | note: Tat-induced HIV-1 transcription | PMID 23140174
- S175 phosphorylation: FGLARAFsLAKNSQP | domain Pkinase | function: molecular association, regulation; intracellular localization; enzymatic activity, inhibited; enzymatic activity, induced | process: transcription, induced; transcription, altered | protein binding: TAT-SF1 (disrupted); LARP7 (disrupted); HEXIM1 (disrupted); CCNT1 (induced); TAT (induced); BRD4 (induced); BRD4 (effect not reported) | note: S175-p is found in nuclear speckles; CDK9 S175A mutant activates HIV-1 transcription; essential for mediating  proviral reactivation by Tat (Molecular  dynamics  simulations); S175 CDK9  was recruited to the RNA-positive HIV-1 DNA; Mutation to A or D abrogates binding.  Mutation to D activates the kinase (S->A abolishes kinase activity).  The S->D mutation is defective as a transcription factor (due to no Brd4 binding which leads to less promoter binding and Mediator interactions). | PMID 16109377; 21533037; 23658523; 28250118; 29743242
- T186 phosphorylation: NSQPNRYtNRVVTLW | domain Pkinase | function: protein stabilization; molecular association, regulation; intracellular localization; enzymatic activity, induced | process: carcinogenesis, induced; DNA repair, induced; cell growth, induced; transcription, induced; transcription, inhibited; transcription, altered | protein binding: HEXIM1 (induced); HSP90A (disrupted); BRD4 (disrupted); TEAD1 (induced); CCNT1 (induced); EDG-1 (induced) | other binding: RNA (induced) | PMID 14627702; 15965233; 18483222; 21098020; 21448926; 21533037; 23658523; 29743242; 36253486
- S347 phosphorylation: APPRRKGsQITQQST | function: molecular association, regulation | other binding: RNA (induced) | note: HIV-1 TAR RNA | PMID 10958691
